Organism: Arabidopsis thaliana
Source: AraCyc 15.0

Steps:
1. glycine + a [protein]-L-cysteine + NAD+ => 2-carboxylate-4-methyl-5-beta-(ethyl adenosine 5-diphosphate) thiazole + nicotinamide + a [protein]-2-aminoprop-2-enoate + 3 H2O + 2 H+ (EC 2.8.1)
   enzyme: thiazole synthase, encoded by THI1 (AT5G54770.1); evidence: author statement, PMID 9367751, 16912043
2. 2-carboxylate-4-methyl-5-beta-(ethyl adenosine 5-diphosphate) thiazole + H2O => AMP + 4-methyl-5-(2-phosphooxyethyl)thiazole + CO2 + H+
   enzyme: thiazole synthase, encoded by THI1 (AT5G54770.1); evidence: author statement, PMID 16912043. Note: There is little direct evidence for this specific reaction. But, the AHZ intermediate compound can be detected in the THI1 protein complex when it is purified from E.coli [PMID 16912043] and THI1 appears to be required for thiazole biosynthesis based on genetic evidence [PMID 8790291].

Genes (1): THI1

This is the pathway thiazole biosynthesis III (eukaryotes)

Identifier: PWY-6909
Pathway class: Thiazole Biosynthesis
Linked pathways: 4-methyl-5-(2-phosphooxyethyl)thiazole -> thiamine diphosphate biosynthesis IV (eukaryotes)
Evidence: author statement
References: PMID 16912043

Summary:
General Background

Thiamin diphosphate, also known as vitamin B1, is known to play a fundamental role in energy metabolism. It is an essential cofactor for a variety of enzymes such as transketolase, pyruvate dehydrogenase, pyruvate decarboxylase, and α-ketoglutarate dehydrogenase [PMID 15326535]. Its discovery followed from the original early research on the anti-beriberi factor found in rice bran. Beriberi, a neurological disease, was particularly prevalent in Asia, where the refining of rice resulted in the removal of the thiamin-containing husk. Thiamin is synthesized de novo by microorganisms, plants and some lower eukaryotes (e.g. Plasmodium), but not by higher eukaryotes, which must obtain it through their diet.

About This Pathway

Thiamin phosphate is formed by the coupling of two moieties, the pyrimidine 4-amino-2-methyl-5-(diphosphomethyl)pyrimidine and the thiazole 4-methyl-5-(2-phosphooxyethyl)thiazole, which are produced by two different pathways. This pathway describes the formation of the thiazole moiety in eukaryotes.

Genetic studies in Saccharomyces cerevisiae have demonstrated that THI4 is the only gene required for thiamin thiazole formation [PMID 7941734]. The protein, overexpressed in Escherichia coli, copurified with its product (adenylated thiazole) and two additional adenylated intermediates that shed light on its complex mechanism [PMID 18652458]. Similarly, in the plant Arabidopsis thaliana the multifunctional protein THI1 is sufficient for thiazole production. While it has been shown that NAD and glycine are substrates for the enzyme, the exact source of sulfur is still not known.

The TH1 protein localizes to the chloroplasts, suggsting that this part of the pathway occurs in this organelle [PMID 18048325, 18332905, 17174261, 11575719]. However, THI1 can also localize to the mitochondria [PMID 11575719], and the downstream TPK1 and TPK2 enzymes are both cytosolic in Arabidopsis [PMID 17611796], suggesting that intermediates in the vitamin B1 biosynthesis pathway may need to be transported out of organelles for thiamine diphosphate synthesis to be completed.
